MutSgamma meiotic recombination complex
Organism: Saccharomyces cerevisiae S288C
Complex Portal accession: CPX-1704
Also called: MSH4-MSH5 complex
Assembly: Heterodimer

Binds to double Holliday Junctions and other DNA repair intermediates. Binding physically entraps at least one, and possibly two, duplexes of double-stranded DNA, thereby stabilising the recombination intermediate.

Gene Ontology: reciprocal meiotic recombination (GO:0007131); DNA repair complex (GO:1990391)

Components:
- MSH4 (MutS protein homolog 4, UniProt P40965), 1 copy
- MSH5 (MutS protein homolog 5, UniProt Q12175), 1 copy

Evidence: physical interaction evidence used in manual assertion (ECO:0000353); intact:EBI-1373447
References: PMID 17674148, PMID 26686657